Apolipoprotein E (gene APOE, UniProt Q03247, BMDBP01405, locus 18q24)

Organism: Bos taurus
Type: enzyme
General function: Cell cycle control, cell division, chromosome partitioning
Specific function: APOE is an apolipoprotein, a protein associating with lipid particles, that mainly functions in lipoprotein-mediated lipid transport between organs via the plasma and interstitial fluids. APOE is a core component of plasma lipoproteins and is involved in their production, conversion and clearance. Apoliproteins are amphipathic molecules that interact both with lipids of the lipoprotein particle core and the aqueous environment of the plasma. As such, APOE associates with chylomicrons, chylomicron remnants, very low density lipoproteins (VLDL) and intermediate density lipoproteins (IDL) but shows a preferential binding to high-density lipoproteins (HDL). It also binds a wide range of cellular receptors including the LDL receptor/LDLR and the very low-density lipoprotein receptor/VLDLR that mediate the cellular uptake of the APOE-containing lipoprotein particles. Finally, APOE has also a heparin-binding activity and binds heparan-sulfate proteoglycans on the surface of cells, a property that supports the capture and the receptor-mediated uptake of APOE-containing lipoproteins by cells.

Associated metabolites
Heparin